Compound: Physoperuvine
KEGG compound C10864

## Properties
- Formula: C8H15NO
- Exact mass: 141.1154
- Mol weight: 141.21

## Classification
- Phytochemical compounds > Alkaloids > Alkaloids derived from ornithine > Tropane alkaloids

## Cross-references
- CAS: 60723-27-5
- PubChem: 13047
- ChEBI: 8186
- KNApSAcK: C00002299
- J-GLOBAL: J18.385G
